Tegafur (cpd09288) in ModelSEED biochemistry

formula C8H9FN2O3, charge 0, mass 200.0; SMILES O=c1[nH]c(=O)n(C2CCCO2)cc1F; InChIKey WFWLQNSHRPWKFK-UHFFFAOYSA-N

KEGG C12673; BiGG tega

Formed in:
- Tegafur [outside] <=> Tegafur [inside] (rxn34448)
Consumed in:
- Tegafur => 5-FU (rxn11753, EC 1.14.14.1)
- O2 + Tegafur + Reduced flavoprotein <=> H2O + 5-FU + Oxidized flavoprotein + Succindialdehyde (rxn12024, EC 1.14.14.1)
- O2 + 2 H+ + Tegafur + Reduced flavoprotein (cytochrome P-450) <=> H2O + 5-FU + Succindialdehyde + Oxidized flavoprotein (cytochrome P-450) (rxn34694)